EC 1.1.1.331: secoisolariciresinol dehydrogenase

Class: Oxidoreductases (EC 1.-.-.-) > Acting on the CH-OH group of donors (EC 1.1.-.-) > With NAD(+) or NADP(+) as acceptor (EC 1.1.1.-)
Reaction catalysed:
- (-)-secoisolariciresinol + 2 NAD(+) = (-)-matairesinol + 2 NADH + 2 H(+)
Rhea reactions: (-)-secoisolariciresinol + 2 NAD(+) = (-)-matairesinol + 2 NADH + 2 H(+) (RHEA:33887)
Comments:
- Isolated from the plants Forsythia intermedia and Podophyllum peltatum.
- An intermediate lactol is detected in vitro.
Pathways recorded on its proteins:
- Aromatic compound metabolism; phenylpropanoid biosynthesis (1)

Swiss-Prot proteins (3 in 3 organisms):
- Forsythia intermedia (Border forsythia) (Forsythia suspensa x Forsythia viridissima): Q94KL7
- Podophyllum peltatum (American mandrake): Q94KL8
- Sinopodophyllum hexandrum (Himalayan may apple) (Podophyllum hexandrum): SDH (A3F5F0)
